MRP10 (SGD:S000006430)
GO-CAM causal activity model. Organism: Saccharomyces cerevisiae S288C.

Annotated activities:
- MRP10 acts in mitochondrial translation [PMID 9065385]
- MRP10 has structural constituent of ribosome [PMID 9151978]
Other statements:
- MRP10 (part of mitochondrial small ribosomal subunit) [PMID 9065385]